SLC25A5: innate immunity interactions
Curated in InnateDB. Organism: Homo sapiens.

- ADRB2 physically associates with SLC25A5 (physical association). coimmunoprecipitation, epithelial cell, embryonic kidney cell line, PMID 23798571